Urea degradation in Rhodopseudomonas palustris (strain ATCC BAA-98 / CGA009)

Class: Nitrogen metabolism

Sub-pathway: CO(2) and NH(3) from urea (urease route)
Step 1 of 1: Urease subunit gamma, gene ureA (RPA3663), UniProt Q6N3N0, EC 3.5.1.5
  urea + 2 H2O + H(+) = hydrogencarbonate + 2 NH4(+) [RHEA:20557]
  Location: Cytoplasm
  Evidence for the pathway: by sequence model
Step 1 of 1: Urease subunit beta, gene ureB (RPA3662), UniProt Q6N3N1, EC 3.5.1.5
  urea + 2 H2O + H(+) = hydrogencarbonate + 2 NH4(+) [RHEA:20557]
  Location: Cytoplasm
  Evidence for the pathway: by sequence model
Step 1 of 1: Urease subunit alpha, gene ureC (RPA3660), UniProt Q6N3N3, EC 3.5.1.5
  urea + 2 H2O + H(+) = hydrogencarbonate + 2 NH4(+) [RHEA:20557]
  Cofactors: Ni cation
  Location: Cytoplasm
  Evidence for the pathway: by sequence model
